COPS5 (Homo sapiens): relations recorded in Comparative Toxicogenomics Database
Pathway Commons computed the links between genes from records about chemicals. Many just mean that two genes share a chemical or a treatment in the cited papers.

COPS5 has its expression controlled by FGF2 [PMID 37664457]; IFNA2 [PMID 17077332].
COPS5 is affected by 2-methylcholine [PMID 21179406]; Arsenic Trioxide [PMID 17077332, 20698225]; N(alpha)-methyl-L-tryptophan [PMID 31054353]; Resveratrol [PMID 23557933]; antimycin A [PMID 33512557]; bisphenol A [PMID 26982218, 29275510]; cylindrospermopsin [PMID 24921660]; deguelin [PMID 33512557]; dicrotophos [PMID 28302478]; disodium selenite [PMID 18175754]; docosahexaenoic acid [PMID 17077332]; emodin [PMID 17077332]; fenpyroximate [PMID 33512557]; hydrogen peroxide [PMID 20044591]; ivermectin [PMID 32959892]; ozone [PMID 35430440]; paracetamol [PMID 21420995]; quercetin [PMID 21632981]; rotenone [PMID 33512557]; tebufenpyrad [PMID 33512557].